Pathway figure: Tale of Transforming Growth FactorB (TGFB) Signaling: A Soigné Enigma
Paper: The Tale of Transforming Growth Factor-β (TGFβ) Signaling: A Soigné Enigma. Arindam Chaudhury, et al. IUBMB Life. ;61(10):929-939. PMC2810629, F1
Automatic matches of the figure's words to Homo sapiens gene names (unchecked): DAB2, SMAD2, SMAD3, TAB1, TRAF6, SMAD4, SMURF1, GSK3B, RHOA

Caption: Binding of TGFβ to its cognate receptor initiates the signaling pathway. In the canonical pathway, activated type I receptors phosphorylates R-Smads, which subsequently form a complex with the Co-Smad, Smad4. The resulting R-Smads/Co-Smad complex translocates to the nucleus and interacts with distinct transcription factors to turn on or off transcription of many TGFβ-responsive genes that regulate cell proliferation and differentiation. Additionally, TGFβ activates different non-Smad pathways, including PI3K, Ras, Par6, Jnk/p38/MAPK pathways, which cumulatively regulate TGFβ-mediated functions.
